Reaction: Unknown + H2O = 1,4-phenylenediamine + O2
Not balanced or not checked.
Compounds:
- Unknown (MNXM1104963; sabiorkM:7)
- H2O (WATER; mnx:WATER), H2O, charge 0, SMILES [H]O[H]
- 1,4-phenylenediamine (MNXM13847; chebi:51403), C6H8N2, charge 0, SMILES NC1=CC=C(N)C=C1
- O2 (MNXM735438; chebi:15379), O2, charge 0, SMILES O=O

The same reaction in each source database:
- SABIO-RK: H+ + O2 + p-Phenylenediamine = Unknown + H2O

Names: ferroxidase
EC numbers: 1.16.3.1 (ferroxidase)
Source identifiers: SABIO-RK 12105
MetaNetX MNXR131082
